Trend of CRISPR-Based Technologies in COVID-19 Disease: Beyond Genome Editing
The Trend of CRISPR-Based Technologies in COVID-19 Disease: Beyond Genome Editing. Zeinab Yousefi Najafabadi, et al. Mol Biotechnol. 2022 Jan 29 ;65(2):146-161. PMC8799426, F3

a Cas13-crRNA complex through variable delivery systems (such as AAV delivery method) can target virus genes (such as ORF1ab, RdRp, S, and N genes) to degrade viral genome and block genome expression of virus. b Production of humanized ACE2 mouse model through the microinjection of CRISPR–Cas9 complex and human ACE2 template sequence in mouse zygote to substitute mouse ACE2 gene and express in the lung, intestine, and brain of a mouse under its promoter. This humanized model is compared with a wild-type mouse in SARS-CoV-2 infectious conditions. c The pooled or arrayed CRISPR genome-wide screening is done for analysis of top-ranked gene clusters in the pathway of virus infection in host cells. In this direction, designing of sgRNA library for targeting candidate host cell gene to production of knocked out cells and challenging with SARS-CoV-2 virus are done for determining of anti-viral and pro-viral genes from sensitive and resistant cells

Text mining of the figure suggests these Homo sapiens genes: AN, ACE2, MICE
